Candidate Homo sapiens genes, from OCR of the figure and alias matching: CRP, C1QA, C1QB

Caption: Possible interactions of CRP with blood cells and plasma components. Pentameric CRP (nCRP) bound to microbial polysaccharides or ligands exposed on damaged cells activates the classical complement pathway through the interaction with C1q. Both pro-and anti-inflammatory effects are attributed to nCRP via its interactions with blood cells (for details, please see ). At the site of the injured endothelium, circulating platelets undergo activation and spread. On the surface of the activated platelets, circulating cell-derived microparticles and apoptotic cell membranes, pentameric CRP dissociates to monomeric CRP (mCRP), which exerts pro-inflammatory effects by activating blood cells and by promoting inflammatory response. mCRP can be deposited in atherosclerotic lesions.
Paper: The Multiple Faces of C-Reactive Protein—Physiological and Pathophysiological Implications in Cardiovascular Disease. Magdalena Boncler, et al. Molecules. 2019 Jun;24(11):2062. PMC6600390, F1
Pathway figure: Possible interactions of CRP with blood cells and plasma components
